SynGO synapse annotation of Rps12
GO-CAM causal activity model. Organism: Mus musculus.
Rationale: 14/5/2018 Pim rule: NAS_CPLX_2 rationale: Polyribosomes are present in dendritic spines (PMID:12165474, electron microscopy). The ribosome is the central holoenzyme in the process of "translation (GO:0006412)". RS12 is a generally accepted constituent of the ribosome that together with other ribosomal subunits contributes to the intrinsic activity of the ribosomal complex.. No functions of RS12 are known independent from the ribosomal complex. Inference to term "translation (GO:0006412)" occurs_in "postsynapse (GO:0098794:)" is trivial. C_ref CC: PMID:12165474 (dendritic spine head) P_inf CC: SynGO ID #3206 P_inf CC additional: - Distler et al.(2014), PMID:25211037, Table S1, prep:synapse Complex membership: RS12 protein is a fixed member of the 40S ribosomal subunit complex. - Shown in crystal structure (PMID:28138070, see Fig.1, name: es12) - GO annotations to "structural constituent of ribosome (GO:0003735)" (ISO and IEA). Experimental description: "In-depth protein profiling of the postsynaptic density from mouse hippocampus using data-independent acquisition proteomics."

Annotated activities:
1. activity of Rps12 [PMID 25211037]
   part of: translation at postsynapse [PMID 25211037]

Gene products: Rps12